Relations of Homo sapiens CCR4 in Comparative Toxicogenomics Database, through Pathway Commons
Gene-to-gene relations here were derived automatically, often by joining two papers through a shared chemical. They need not mean that one gene acts on the other.

CCR4 changes the state of ALG2 [PMID 12055238, 18997320]; ALOX5 [PMID 7577949, 12055238]; ALPP [PMID 12055238, 16815919]; ANXA5 [PMID 11578147, 12055238, 16076491]; AOC1 [PMID 12055238, 12072962]; BID [PMID 12055238, 19284563]; CALM1 [PMID 12055238, 15381065, 15628869]; CAPN1 [PMID 12055238, 31398423]; CASR [PMID 12055238]; CDK5R1 [PMID 12055238, 18242949]; CP [PMID 12055238, 17242517]; F8 [PMID 11513607, 12055238]; GABBR1 [PMID 12055238, 15627515]; GABBR2 [PMID 12055238, 15627515]; GAST [PMID 9277405, 12055238]; IL1B [PMID 12055238, 21320518]; IL2 [PMID 12055238, 21320518]; ITGB1BP2 [PMID 12055238, 23184943]; ITIH1 [PMID 12055238, 16768462]; ITIH2 [PMID 12055238, 16768462]; MARCO [PMID 12055238, 18836211]; MGP [PMID 12055238, 18369157]; MMP2 [PMID 12055238, 22314268]; MMP9 [PMID 12055238, 22314268]; OCLN [PMID 11054866, 12055238].
CCR4 changes the state of PCDH19 [PMID 12055238, 18469813]; PRL [PMID 6197504, 12055238]; PRLR [PMID 6197504, 12055238]; PTK2 [PMID 10640419, 11054866, 12055238, 29803841]; RYR1 [PMID 12055238, 15381065, 15628869]; S100A13 [PMID 12055238, 16766622]; S100A2 [PMID 12055238, 17239974]; S100A8 [PMID 12055238, 17050004]; S100A9 [PMID 12055238, 17050004]; SOD1 [PMID 12055238]; SUGT1 [PMID 12055238, 23184943]; TJP1 [PMID 11054866, 12055238]; TNFAIP6 [PMID 12055238, 16768462]; TNNC1 [PMID 12055238, 18212018]; UMOD [PMID 12055238, 35263610]; WNT5A [PMID 12055238, 24658506].
CCR4 controls production of Ca ++ [PMID 12055238].
CCR4 has its expression controlled by IFNG; IL1B; TNF.
CCR4 is affected by 1-nitropyrene [PMID 19428942]; 3,3'-diindolylmethane [PMID 24466240]; 5-aza-2'-deoxycytidine [PMID 17145863]; Arsenic [PMID 24675094]; CGP 52608 [PMID 28238834]; N(alpha)-methyl-L-tryptophan [PMID 31054353]; S-(1,2-dichlorovinyl)-L-cysteine [PMID 35811015]; asbestos [PMID 22398240]; benzo[a]pyrene [PMID 27901495]; bisphenol A [PMID 31601247]; deoxynivalenol [PMID 27757495]; dexamethasone [PMID 12782123]; fingolimod hydrochloride [PMID 28662296]; fumonisin B1 [PMID 27757495]; hydrolysable tannin [PMID 15976037]; kojic acid [PMID 16595896]; lipopolysaccharide [PMID 35811015]; mevalonic acid [PMID 16321392]; ozone [PMID 23665308]; perfluorooctane-1-sulfonic acid [PMID 32219433]; simvastatin [PMID 16321392]; sulforaphane [PMID 24466240]; zearalenone [PMID 27757495].
CCR4 is in a complex with RORA.